MNXR161130: Phospholipid: diacylglycerol acyltransferase (20:5(5Z,8Z,11Z,14Z,17Z)/20:5(5Z,8Z,11Z,14Z,17Z)/20:5(5Z,8Z,11Z,14Z,17Z))

Reaction: 1,2-Diacyl-sn-glycerol(20:5(5Z,8Z,11Z,14Z,17Z)/20:5(5Z,8Z,11Z,14Z,17Z)) (MNXM1091561) + Phosphatidylethanolamine(18:2(9Z,12Z)/20:5(5Z,8Z,11Z,14Z,17Z)) (MNXM1093896) = 1-18:2(9Z,12Z)-2-lysophosphatidylethanolamine (MNXM1091656) + Triacylglycerol (20:5(5Z,8Z,11Z,14Z,17Z)/20:5(5Z,8Z,11Z,14Z,17Z)/20:5(5Z,8Z,11Z,14Z,17Z)) (MNXM1094232)
Not balanced or not checked.
Compounds:
- 1,2-Diacyl-sn-glycerol(20:5(5Z,8Z,11Z,14Z,17Z)/20:5(5Z,8Z,11Z,14Z,17Z)) (MNXM1091561; biggM:12dgr205n3)
- Phosphatidylethanolamine(18:2(9Z,12Z)/20:5(5Z,8Z,11Z,14Z,17Z)) (MNXM1093896; biggM:pe182n6205n3)
- 1-18:2(9Z,12Z)-2-lysophosphatidylethanolamine (MNXM1091656; biggM:1agpe182)
- Triacylglycerol (20:5(5Z,8Z,11Z,14Z,17Z)/20:5(5Z,8Z,11Z,14Z,17Z)/20:5(5Z,8Z,11Z,14Z,17Z)) (MNXM1094232; biggM:tag205n3205n3205n3)

The same reaction in each source database:
- BiGG PLDAGAT_EPA_EPA_EPA_PE_16_c (Phospholipid: diacylglycerol acyltransferase (20:5(5Z,8Z,11Z,14Z,17Z)/20:5(5Z,8Z,11Z,14Z,17Z)/20:5(5Z,8Z,11Z,14Z,17Z))): 1-18:2(9Z,12Z)-2-lysophosphatidylethanolamine + Triacylglycerol (20:5(5Z,8Z,11Z,14Z,17Z)/20:5(5Z,8Z,11Z,14Z,17Z)/20:5(5Z,8Z,11Z,14Z,17Z)) = 1,2-Diacyl-sn-glycerol(20:5(5Z,8Z,11Z,14Z,17Z)/20:5(5Z,8Z,11Z,14Z,17Z)) + Phosphatidylethanolamine(18:2(9Z,12Z)/20:5(5Z,8Z,11Z,14Z,17Z))
